1188: reactions of human microbiome metabolites

Source: MiMeDB, the Microbial Metabolites Database

Reactions (main precursor => main product)
Adenylylselenate => 3'-Phosphoadenylylselenate; enzyme: Adenylyl-Selenate Kinase; type: selenoamino acid metabolism; source VMH